DPA regulon
Arabidopsis thaliana, ATRM (Arabidopsis Transcriptional Regulatory Map)

Regulator gene: AT5G02470, Transcription factor DP

Activated targets (2):
- CDC6 (AT2G29680), cell division control 6: PMID 17012601
- CDKB1;1 (AT3G54180), cyclin-dependent kinase B1;1: PMID 16055635
